RPL13A (ribosomal protein L13a)
Signalling relations curated in SPIKE. Organism: Homo sapiens.

- Member of: Ribosomal proteins (family); 60S ribosomal complex (complex); GAIT complex (complex)
- Upstream: DAPK3 inhibits (-) RPL13A by phosphorylation [Mukhopadhyay 2008, PMID 18995835]
- Interacts with: FBH1 (IP) [PMID 16169070]; C1QBP (IP) [PMID 16713569]; GOLM1 (IP) [PMID 16169070]